Steering tumor progression through the transcriptional response to growth factors and stroma
Steering tumor progression through the transcriptional response to growth factors and stroma. Morris E. Feldman, et al. FEBS Lett. ;588(15):2407-2414. PMC4096583, Figure 1

Receptor tyrosine kinases (RTKs), activated by growth factors (GFs) signal through several pathways to drive changes in the transcription of specific RNAs. Adapters (yellow), kinases (green) and other signaling proteins (gray) bind to phosphorylated tyrosines (encircled P letters) on the activated RTK, and then stimulate particular downstream pathways. For instance, upon binding to phosphotyrosine, phospholipase C, PLC, is activated to cleave the membrane lipid phosphatidylinositol 4,5-bisphosphate, PIP2, into inositol 1,4,5-trisphosphate, IP3, and diacylglycerol, DAG. Pathway activation culminates in changes in transcription factor (TF) activity, leading to changes in RNA expression. The extent of activation of each of these pathways will vary depending on the identity of the RTK. Also shown is the negative regulator CBL, which binds to phosphorylated tyrosines and ubiquitinates the RTK driving its internalization. Other RTK specific negative regulators such as MIG6 are not shown.

Text mining of the figure suggests these Homo sapiens genes: STAT5A, FOXO1, JAK1, STAT6, STAT5B, PIK3R3, PLCD3, PIK3CD, PIK3CG, JAK3, AKT3, JAK2, PLCB1, STAT2, PLCE1, STAT4, STAT3, AKT1, AKT2, FOXO4, PLCB3, PIK3CB, PLCZ1, PLCB2, FOXO6, TYK2, PLCB4, PLCG1, PIK3R5, STAT1, PLCD4, PIK3R6, PLCG2, FOXO3, PIK3R4, PIK3CA, PLCD1
